Ferroptosis in Haematological Malignancies: From Regulatory Networks to Novel Therapeutic Opportunities
Ferroptosis in Haematological Malignancies: From Regulatory Networks to Novel Therapeutic Opportunities. Maryam Shayanmanesh, et al. J Cell Mol Med. 2025 Sep;29(17). PMC12425821, F1

The role of subcellular structures in different pathways influencing ferroptosis and its impact on these organelles

Possible Homo sapiens genes, matched automatically to the figure's text: S100A4, ATL1, AIFM2, LONP1, PUM3, SMG1
